DNAJC19 (Homo sapiens): relations recorded in Comparative Toxicogenomics Database
Gene-to-gene relations here were derived automatically, often by joining two papers through a shared chemical. They need not mean that one gene acts on the other.

DNAJC19 has its expression controlled by INS [PMID 28628672].
DNAJC19 is affected by (-)-epigallocatechin 3-gallate [PMID 22079256]; 3-isobutyl-1-methyl-7H-xanthine [PMID 28628672]; 4,4'-sulfonyldiphenol [PMID 31601247]; Arsenic [PMID 32525701]; CH-223191 [PMID 28655636]; FR900359 [PMID 37730182]; Gold [PMID 25523186]; N(alpha)-methyl-L-tryptophan [PMID 31054353]; aflatoxin B1 [PMID 27153756]; all-trans-retinoic acid [PMID 33167477]; aristolochic acid A [PMID 33212167]; atrazine [PMID 22378314]; bisphenol A [PMID 28628672]; chenodeoxycholic acid [PMID 32152650]; copper(II) sulfate [PMID 19549813]; cyclosporin A [PMID 25562108, 32152650]; deoxycholic acid [PMID 32152650]; dexamethasone [PMID 28628672]; dicrotophos [PMID 28302478]; doxorubicin [PMID 26873546, 29803840]; folic acid [PMID 21867686]; glycochenodeoxycholic acid [PMID 32152650]; glycocholic acid [PMID 32152650]; glycodeoxycholic acid [PMID 32152650]; indometacin [PMID 28628672].
DNAJC19 is affected by leflunomide [PMID 28988120, 29427785]; methylmercury chloride [PMID 28001369]; nefazodone [PMID 32152650]; ozone [PMID 35430440]; paracetamol [PMID 25704631, 26690555]; potassium chromate [PMID 22079256]; silver(1+) nitrate [PMID 22831968]; valproic acid [PMID 23179753, 25979313].